Type: protein
Organism: Homo sapiens

Curated causal relations that act on it:
1. prostaglandin E2 (small molecule) up-regulates [this protein] by chemical activation.
  Evidence (PMID 15299086; Homo sapiens): Pge2 is the ligand for four ep receptor subtypes termed ep1 to ep4.
2. prostaglandin E2(1-) (small molecule) up-regulates the activity of [this protein] by chemical activation.
  Evidence (PMID 31160049; Homo sapiens, HEK-293A cell; Ligand-GPCR dataset): Here we systematically quantified ligand-induced interactions between 148 GPCRs and all 11 unique G alpha subunit C-termini. For each receptor, we probed chimeric G alpha subunit activation via a transforming growth factor-alpha (TGF alpha) shedding response in HEK293 cells lacking endogenous Gq/11- and G12/13- signaling.   We defined positive coupling if any member of the subfamily scored LogRAi ≥ -1 and negative coupling if all of the members scored LogRAi < -1 (Figure 3A-B). ROC analysis gives AUC = 0.78 (Figure S4A) when considering high-confidence known coupling data and suggested a threshold of LogRAi ≥ -1.0 for defining true couplings.   The score associated to this interaction has a LogRAi ≥ -1.0.

Regulated entity: PTGER3
Identifier: P43115
Protein name: Prostaglandin E2 receptor EP3 subtype